MNXR172893: D-xylose 1-dehydrogenase (NADP(+), D-xylono-1,5-lactone-forming)

Reaction: Unknown + NADPH = NADP(+) + aldehydo-D-xylose
Not balanced or not checked.
Compounds:
- Unknown (MNXM1104963; sabiorkM:7)
- NADPH (MNXM738702; chebi:57783), C21H26N7O17P3, charge -4, SMILES NC(=O)C1=CN([C@@H]2O[C@H](COP(=O)([O-])OP(=O)([O-])OC[C@H]3O[C@@H](N4C=NC5=C4N=CN=C5N)[C@H](OP(=O)([O-])[O-])[C@@H]3O)[C@@H](O)[C@H]2O)C=CC1
- NADP(+) (MNXM5; chebi:58349), C21H25N7O17P3, charge -3, SMILES NC(=O)C1=CC=C[N+]([C@@H]2O[C@H](COP(=O)([O-])OP(=O)([O-])OC[C@H]3O[C@@H](N4C=NC5=C4N=CN=C5N)[C@H](OP(=O)([O-])[O-])[C@@H]3O)[C@@H](O)[C@H]2O)=C1
- aldehydo-D-xylose (MNXM734573; chebi:15936), C5H10O5, charge 0, SMILES O=C[C@H](O)[C@@H](O)[C@H](O)CO
EC numbers: 1.1.1.179 (D-xylose 1-dehydrogenase (NADP(+), D-xylono-1,5-lactone-forming))

The same reaction in each source database:
- SABIO-RK 15119: NADP+ + D-Xylose = Unknown + H+ + NADPH
